Mrc1 (MGI:MGI:97142)
Organism: Mus musculus
Type: Gene Ontology causal activity model

Annotated activities:
- Mrc1 has D-mannose binding [direct assay: PMID 1421407]
- Mrc1 acts causally upstream of or within cellular response to interleukin-4 [direct assay: PMID 22832163]
- Mrc1 acts causally upstream of or within cellular response to type II interferon [direct assay: PMID 22832163]
- Mrc1 acts causally upstream of or within cellular response to lipopolysaccharide [direct assay: PMID 22832163]
- Mrc1 has transmembrane signaling receptor activity [direct assay: PMID 1421407]
Other statements:
- Mrc1 (located in cell surface) [direct assay: PMID 1421407]